MNXR187720: fatty acid kinase

Reaction: hexadecanoate (MNXM108) + ATP (MNXM3) = hexadecanoyl phosphate (MNXM159186) + ADP (MNXM40333)
Mass and charge balanced.
EC numbers: 2.7.2.18 (fatty acid kinase)

The same reaction in each source database:
- MetaCyc RXN-19812: ATP + palmitate => ADP + palmitoyl phosphate
- ModelSEED rxn47923: ATP + Palmitate = ADP + palmitoyl phosphate
